EC 3.1.2.34: atrochrysone-2-carbonyl-[acyl-carrier protein] thioesterase

Other names: atrochrysone carboxylate thioesterase
Class: Hydrolases (EC 3.-.-.-) > Acting on ester bonds (EC 3.1.-.-) > Thiolester hydrolases (EC 3.1.2.-)
Reaction catalysed:
- (3R)-atrochrysone 2-carbonyl-[ACP] + H2O = (3R)-atrochrysone 2-carboxylate + holo-[ACP] + H(+)
Rhea reactions: (3R)-atrochrysone 2-carbonyl-[ACP] + H2O = (3R)-atrochrysone 2-carboxylate + holo-[ACP] + H(+) (RHEA:64236)
Comments:
- The enzyme was isolated from the mold Aspergillus fumigatus.
- It is a metallo-beta-lactamase type thioesterase.
